Sox2: innate immunity interactions
Curated in InnateDB. Organism: Mus musculus.

- Sox2 physically associates with Ccnd2 gene (physical association; Ccnd2 DNA). chromatin immunoprecipitation assay, squamous epithelial cell, squamous cell carcinoma cell, PMID 24909994
- Sox2 physically associates with Cdkn2a gene (physical association; Cdkn2a DNA). chromatin immunoprecipitation assay, squamous epithelial cell, squamous cell carcinoma cell, PMID 24909994
- Sox2 physically associates with Chi3l3 gene (physical association; Chi3l3 DNA). chromatin immunoprecipitation assay, squamous epithelial cell, squamous cell carcinoma cell, PMID 24909994
- Sox2 physically associates with Enpp1 gene (physical association; Enpp1 DNA). chromatin immunoprecipitation assay, squamous epithelial cell, squamous cell carcinoma cell, PMID 24909994
- Sox2 physically associates with Flrt1 gene (physical association; Flrt1 DNA). chromatin immunoprecipitation assay, squamous epithelial cell, squamous cell carcinoma cell, PMID 24909994
- Sox2 physically associates with Hmga2 gene (physical association; Hmga2 DNA). chromatin immunoprecipitation assay, squamous epithelial cell, squamous cell carcinoma cell, PMID 24909994
- Sox2 physically associates with Igf2bp2 gene (physical association; Igf2bp2 DNA). chromatin immunoprecipitation assay, squamous epithelial cell, squamous cell carcinoma cell, PMID 24909994
- Sox2 physically associates with Lin28a gene (physical association; Lin28a DNA). chromatin immunoprecipitation assay, squamous epithelial cell, squamous cell carcinoma cell, PMID 24909994
- Sox2 physically associates with Mgll gene (physical association; Mgll DNA). chromatin immunoprecipitation assay, squamous epithelial cell, squamous cell carcinoma cell, PMID 24909994
- Sox2 physically associates with Msi2 gene (physical association; Msi2 DNA). chromatin immunoprecipitation assay, squamous epithelial cell, squamous cell carcinoma cell, PMID 24909994
- Sox2 physically associates with Myef2 gene (physical association). chromatin immunoprecipitation assay, squamous epithelial cell, squamous cell carcinoma cell, PMID 24909994
- Sox2 physically associates with Pdpn gene (physical association; Pdpn DNA). chromatin immunoprecipitation assay, squamous epithelial cell, squamous cell carcinoma cell, PMID 24909994
- Sox2 physically associates with Prom1 gene (physical association; Prom1 DNA). chromatin immunoprecipitation assay, squamous epithelial cell, squamous cell carcinoma cell, PMID 24909994
- Sox2 physically associates with Pthlh gene (physical association; Pthlh DNA). chromatin immunoprecipitation assay, squamous epithelial cell, squamous cell carcinoma cell, PMID 24909994
- Sox2 physically associates with Ptprz1 gene (physical association; Ptprz1 DNA). chromatin immunoprecipitation assay, squamous epithelial cell, squamous cell carcinoma cell, PMID 24909994
- Sox2 physically associates with Scmh1 gene (physical association; Scmh1 DNA). chromatin immunoprecipitation assay, squamous epithelial cell, squamous cell carcinoma cell, PMID 24909994
- Sox2 physically associates with St6gal1 gene (physical association; St6gal1 DNA). chromatin immunoprecipitation assay, squamous epithelial cell, squamous cell carcinoma cell, PMID 24909994
- Sox2 physically associates with Trp63 gene (physical association; Trp63 DNA). chromatin immunoprecipitation assay, squamous epithelial cell, squamous cell carcinoma cell, PMID 24909994